SDC2 (syndecan 2)
Homo sapiens, PhosphoSitePlus regulatory sites

Protein type: Cell adhesion; Cell surface; Membrane protein, integral; Motility/polarity/chemotaxis
UniProt: P34741

Modified sites with a known effect (2):
- Y179 phosphorylation: RKKDEGSyDLGERKP | domain Syndecan | function: molecular association, regulation | protein binding: RACK1 (induced) | PMID 16997272
- S188 phosphorylation: LGERKPSsAAYQKAP | domain Syndecan | process: transcription, induced | note: MMP-7 expression in HT-29  colon cancer cells | PMID 28821612
